MNXR109601: R05454

Reaction: 2-succinylbenzoate + 2 H(+) = Spirodilactone + H2O
Mass and charge balanced.
Compounds:
- 2-succinylbenzoate (MNXM1212; chebi:18325), C11H8O5, charge -2, SMILES O=C([O-])CCC(=O)C1=C(C(=O)[O-])C=CC=C1
- H(+) (MNXM1; mnx:PROTON), H, charge 1, SMILES [H+]
- Spirodilactone (MNXM7782; chebi:9239), C11H8O4, charge 0, SMILES O=C1CCC2(O1)OC(=O)C1=C2C=CC=C1
- H2O (WATER; mnx:WATER), H2O, charge 0, SMILES [H]O[H]

The same reaction in each source database:
- KEGG R05454: 2-Succinylbenzoate <=> Spirodilactone + H2O
- ModelSEED rxn03754 (R05454): 2 H+ + Succinylbenzoate = H2O + Spirodilactone
